Causal activity model. Organism: Danio rerio.

1. DNA-binding transcription factor activity, RNA polymerase II-specific, enabled by tfap2a [PMID 28249010]
   is causally upstream of or within, positive effect (+) melanocyte differentiation [PMID 28249010]
2. DNA-binding transcription factor activity, RNA polymerase II-specific, enabled by mitfa [PMID 11543618]
   is causally upstream of or within, positive effect (+) melanocyte differentiation [PMID 28249010]

Gene products: mitfa, tfap2a

Model: ZDB-PUB-170302-2 tfap2 melanocyte differentiation